A compound

Properties
- Formula: C12H11NO4
- Exact mass: 233.0688
- Mol weight: 233.22

Reactions
- this compound + H2O <=> 2-Hydroxy-2,4-pentadienoate + Anthranilate (R05365, EC 3.7.1.13)
- 2'-Aminobiphenyl-2,3-diol + Oxygen <=> this compound (R05415, EC 1.13.11.-)

Pathways
- Dioxin degradation (map00621)
- Metabolic pathways (map01100)
- Microbial metabolism in diverse environments (map01120)
- Degradation of aromatic compounds (map01220)

Modules
- Carbazole degradation, carbazole => 2-oxopent-4-enoate + anthranilate (M00544)

The compound described above: 2-Hydroxy-6-oxo-(2'-aminophenyl)-hexa-2,4-dienoate
KEGG compound C08062

Cross-references
- PubChem: 10262
- ChEBI: 36537
- NIKKAJI: J533.220F
